EC 1.1.1.195: cinnamyl-alcohol dehydrogenase (BRENDA) (part 2 of 7)

Protein in Populus tomentosa: A0A023RBJ1, cad9 (T1WUT6), cad2 (T1WUU2), cad3 (T1WVG5), cad8 (T1WW77), cad1 (T1WW82), cad5 (T1WWB9), cad6 (T1WWR8) (A0A023RBJ1: CAD7; CAD12; cad9 (T1WUT6): CAD9; cad2 (T1WUU2): CAD2; cad3 (T1WVG5): CAD3; cad8 (T1WW77): CAD8; cad1 (T1WW82): CAD1; cad5 (T1WWB9): CAD5; cad6 (T1WWR8): CAD6) [Chao 2014]
Natural substrates and products in Populus tomentosa: coniferyl aldehyde + NADPH + H+ <=> coniferyl alcohol + NADP+ [Chao 2014]; coniferyl aldehyde + NADPH + H+ <=> coniferyl alcohol + NADP+ (low activity) [Chao 2014]; sinapyl aldehyde + NADPH + H+ <=> sinapyl alcohol + NADP+ [Chao 2014]; sinapyl aldehyde + NADPH + H+ <=> sinapyl alcohol + NADP+ (very low activity) [Chao 2014]
Substrates and products in Populus tomentosa: PtoCAD3 has poor affinity for both substrates and is active only at high substrate concentrations [Chao 2014]
Cofactors in Populus tomentosa: NADP+ [Chao 2014]; NADPH [Chao 2014]; NADPH (motif for both NADPH binding modelling) [Chao 2014]
Metals and ions in Populus tomentosa: Zn2+ (required) [Chao 2014]; Zn2+ (required, motif for both Zn2+ binding, modelling) [Chao 2014]
KM in Populus tomentosa: steady-state kinetics [Chao 2014]; 0.0043 mM for sinapyl aldehyde (pH 5.0, 30°C, recombinant His-tagged enzyme) [Chao 2014]; 0.00985 mM for sinapyl aldehyde (pH 6.0, 30°C, recombinant His-tagged enzyme) [Chao 2014]; 0.01996 mM for coniferyl aldehyde (pH 6.0, 30°C, recombinant His-tagged enzyme) [Chao 2014]; 0.02062 mM for coniferyl aldehyde (pH 5.0, 30°C, recombinant His-tagged enzyme) [Chao 2014]; 0.146 mM for coniferyl aldehyde (pH 6.0, 30°C, recombinant His-tagged enzyme) [Chao 2014]; 1.969 mM for sinapyl aldehyde (pH 6.0, 30°C, recombinant His-tagged enzyme) [Chao 2014]
kcat in Populus tomentosa: 3.63 s-1 for sinapyl aldehyde (pH 6.0, 30°C, recombinant His-tagged enzyme) [Chao 2014]; 7.78 s-1 for coniferyl aldehyde (pH 6.0, 30°C, recombinant His-tagged enzyme) [Chao 2014]; 8.68 s-1 for coniferyl aldehyde (pH 6.0, 30°C, recombinant His-tagged enzyme) [Chao 2014]; 10.09 s-1 for sinapyl aldehyde (pH 6.0, 30°C, recombinant His-tagged enzyme) [Chao 2014]; 16.59 s-1 for sinapyl aldehyde (pH 5.0, 30°C, recombinant His-tagged enzyme) [Chao 2014]; 45.42 s-1 for coniferyl aldehyde (pH 5.0, 30°C, recombinant His-tagged enzyme) [Chao 2014]
kcat/KM in Populus tomentosa: 1.8 mM-1 s-1 for sinapyl aldehyde (pH 6.0, 30°C, recombinant His-tagged enzyme) [Chao 2014]; 59.4 mM-1 s-1 for coniferyl aldehyde (pH 6.0, 30°C, recombinant His-tagged enzyme) [Chao 2014]; 390 mM-1 s-1 for coniferyl aldehyde (pH 6.0, 30°C, recombinant His-tagged enzyme) [Chao 2014]; 1025 mM-1 s-1 for sinapyl aldehyde (pH 6.0, 30°C, recombinant His-tagged enzyme) [Chao 2014]; 2202 mM-1 s-1 for coniferyl aldehyde (pH 5.0, 30°C, recombinant His-tagged enzyme) [Chao 2014]; 3858 mM-1 s-1 for sinapyl aldehyde (pH 5.0, 30°C, recombinant His-tagged enzyme) [Chao 2014]; 3859 mM-1 s-1 for sinapyl aldehyde (pH 5.0, 30°C, recombinant His-tagged enzyme) [Chao 2014]
Function in Populus tomentosa: evolution (nine CAD/CAD-like genes in Populus tomentosa are classified into four classes based on expression patterns, phylogenetic analysis and biochemical properties) [Chao 2014]; evolution (nine CAD/CAD-like genes in Populus tomentosa are classified into four classes based on expression patterns, phylogenetic analysis and biochemical properties. Isozyme PtoCAD12 is the only protein in the group III, as it is distinct from other PtoCADs and closely related to PoptrCAD12, AtCAD1 and OsCAD1) [Chao 2014]; enzyme structure modelling, overview. Residues T49, Q53, L58, M60, C95, W119, V276, P286, M289, L290, F299, and I300 are conserved and putatively involved in catalysis [Chao 2014]; enzyme structure modelling, overview. Residues T49, Q53, L58, M60, C95, W119, V276, P286, M289, L290, F299, and I300 are conserved and putatively involved in catalysis, except for residue C58 in PtoCAD1 [Chao 2014]; residues T49, Q53, L58, M60, C95, W119, V276, P286, M289, L290, F299, and I300 are conserved and putatively involved in catalysis [Chao 2014]; physiological function (isozymes PtoCAD1, -2, and -8 function differently depending on the cellular environment) [Chao 2014]; physiological function (PtoCAD9 expression is very high in the bud, suggesting that it might be related to bud development) [Chao 2014]
Source tissue in Populus tomentosa: bud [Chao 2014]; bud (highest expression level in buds) [Chao 2014]; bud (very high expression level in buds) [Chao 2014]; expression analysis of CAD/CAD-like genes, overview [Chao 2014]; expression analysis of CAD/CAD-like genes, overview. Moderate expression in all tissues of PtoCAD9, except for the very high expression in buds [Chao 2014]; expression analysis of CAD/CAD-like genes, overview. No obvious expression variation in the expression of PtoCAD8, PtoCAD8 is moderately expressed in all tissues with no obvious preference [Chao 2014]; expression analysis of CAD/CAD-like genes, overview. PtoCAD1 is the most abundantly expressed in each tissue [Chao 2014]; expression analysis of CAD/CAD-like genes, overview. PtoCAD12 is moderately expressed in all tissues with no obvious preference [Chao 2014]; expression analysis of CAD/CAD-like genes, overview. PtoCAD5 is expressed at low levels in all tissues [Chao 2014]; expression analysis of CAD/CAD-like genes, overview. PtoCAD7 is expressed at low levels in all tissues [Chao 2014]; no obvious expression variation in the expression of PtoCAD2 [Chao 2014]; phloem [Chao 2014]; root [Chao 2014]; root (greatest expression in the root) [Chao 2014]; xylem [Chao 2014]
Subunits in Populus tomentosa: x * 34000, about, SDS-PAGE, x * 33460, sequence calculation [Chao 2014]; x * 40000, about, SDS-PAGE, x * 339420, sequence calculation [Chao 2014]; x * 40000, about, SDS-PAGE, x * 38540, sequence calculation [Chao 2014]; x * 40000, about, SDS-PAGE, x * 389400, sequence calculation [Chao 2014]; x * 40000, about, SDS-PAGE, x * 389700, sequence calculation [Chao 2014]; x * 40000, about, SDS-PAGE, x * 39050, sequence calculation [Chao 2014]; x * 40000, about, SDS-PAGE, x * 39270, sequence calculation [Chao 2014]; x * 40000, about, SDS-PAGE, x * 39290, sequence calculation [Chao 2014]; x * 40000, about, SDS-PAGE, x * 39350, sequence calculation [Chao 2014]
Molecular weight in Populus tomentosa: 33460 Da [Chao 2014]; 34000 Da [Chao 2014]; 39050 Da [Chao 2014]; 39350 Da [Chao 2014]; 40000 Da [Chao 2014]
pH optimum in Populus tomentosa: 5 (aldehyde reduction) [Chao 2014]; 6 (aldehyde reduction) [Chao 2014]
pH range in Populus tomentosa: 2.5-9 (profile overview) [Chao 2014]; 4-8.5 (profile overview) [Chao 2014]; 4.5-7.5 (activity range, profile overview) [Chao 2014]
Temperature optimum in Populus tomentosa: 20 °C (aldehyde reduction) [Chao 2014]; 30 °C (aldehyde reduction) [Chao 2014]; 50 °C (aldehyde reduction) [Chao 2014]
Temperature range in Populus tomentosa: 10-50 °C (activity range, profile overview) [Chao 2014]; 10-55 °C (very high activity at 30-50°C, profile overview) [Chao 2014]; 10-45 °C (very high activity at 10-40°C, rapid decrease in activity above 40°C, profile overview) [Chao 2014]
pI in Populus tomentosa: 5.76 (sequence calculation) [Chao 2014]; 6.15 (sequence calculation) [Chao 2014]; 6.24 (sequence calculation) [Chao 2014]; 6.28 (sequence calculation) [Chao 2014]; 6.43 (sequence calculation) [Chao 2014]; 6.48 (sequence calculation) [Chao 2014]; 6.67 (sequence calculation) [Chao 2014]; 7.97 (sequence calculation) [Chao 2014]
Cloning in Populus tomentosa: gene cad1, DNA and amino acid sequence determination and analysis, sequence comparisons and phylogenetic analysis and tree, recombinant expression of His-tagged PtoCAD1 in Escherichia coli strain M15 [Chao 2014]; gene cad2, DNA and amino acid sequence determination and analysis, sequence comparisons and phylogenetic analysis and tree, recombinant expression of His-tagged PtoCAD1 in Escherichia coli strain M15 [Chao 2014]; gene cad3, DNA and amino acid sequence determination and analysis, sequence comparisons and phylogenetic analysis and tree, recombinant expression of His-tagged PtoCAD3 in Escherichia coli strain M15 [Chao 2014]; gene cad5, DNA and amino acid sequence determination and analysis, sequence comparisons and phylogenetic analysis and tree, recombinant expression of His-tagged PtoCAD5 in Escherichia coli strain M15 [Chao 2014]; gene cad7, DNA and amino acid sequence determination and analysis, sequence comparisons and phylogenetic analysis and tree, recombinant expression of His-tagged PtoCAD7 in Escherichia coli strain M15 [Chao 2014]; gene cad9, DNA and amino acid sequence determination and analysis, sequence comparisons and phylogenetic analysis and tree, recombinant expression of His-tagged PtoCAD9 in Escherichia coli strain M15 [Chao 2014]
Purification in Populus tomentosa: recombinant His-tagged PtoCAD1 from Escherichia coli strain M15 by nickel affinity chromatography [Chao 2014]; recombinant His-tagged PtoCAD2 from Escherichia coli strain M15 by nickel affinity chromatography [Chao 2014]; recombinant His-tagged PtoCAD3 from Escherichia coli strain M15 by nickel affinity chromatography [Chao 2014]; recombinant His-tagged PtoCAD5 from Escherichia coli strain M15 by nickel affinity chromatography [Chao 2014]; recombinant His-tagged PtoCAD7 from Escherichia coli strain M15 by nickel affinity chromatography [Chao 2014]; recombinant His-tagged PtoCAD9 from Escherichia coli strain M15 by nickel affinity chromatography [Chao 2014]
Names used in Populus tomentosa: CAD [Chao 2014]; CAD1 [Chao 2014]; CAD12 [Chao 2014]; CAD2 [Chao 2014]; CAD5 [Chao 2014]; CAD6 [Chao 2014]; CAD7 [Chao 2014]; CAD8 [Chao 2014]; CAD9 [Chao 2014]; cinnamyl alcohol dehydrogenase [Chao 2014]; cinnamyl alcohol dehydrogenase 1 [Chao 2014]; cinnamyl alcohol dehydrogenase 12 [Chao 2014]; cinnamyl alcohol dehydrogenase 2 [Chao 2014]; cinnamyl alcohol dehydrogenase 3 [Chao 2014]; cinnamyl alcohol dehydrogenase 5 [Chao 2014]; cinnamyl alcohol dehydrogenase 7 [Chao 2014]; cinnamyl alcohol dehydrogenase 9 [Chao 2014]; PtoCAD1 [Chao 2014]; PtoCAD12 [Chao 2014]; PtoCAD2 [Chao 2014]; PtoCAD3 [Chao 2014]; PtoCAD5 [Chao 2014]; PtoCAD6 [Chao 2014]; PtoCAD7 [Chao 2014]; PtoCAD8 [Chao 2014]; PtoCAD9 [Chao 2014]

Protein in Arabidopsis thaliana: CAD7 (Q02971) (9 AtCAD genes, 2 paralogs AtCAD-C and AtCAD-D) [Sibout 2003]; CAD5 (O49482), CAD4 (P48523) (CAD5 (O49482): isozyme CAD5; isozyme CAD5; CAD4 (P48523): isozyme CAD4; isozyme CAD4) [Youn 2006]; CAD4 (P48523) (gene CAD; gene CAD, cv. Wassilewskija) [Sibout 2005]; CAD7 (Q02971) (gene CAD1) [Eudes 2006]; studied in [Chen 2007]; isoforms Cad-4, Cad-5 [Jourdes 2007]; expression pattern of isoforms Cad-4, Cad-5 is consistent with development/formation of different forms of the lignified vascular apparatus and expression is also indicative of a role in plant defense. Expression of isoforms Cad-7, Cad-8 resembles largely those of isoforms Cad-4, Cad-3 indicating a minor role in lignin formation. Isoforms Cad-1 and Cad-9 lack detectable catalytic activities and are expressed predominantly in vascular tissue [Kim 2007]; CAD5 (O49482) (isoform CAD5) [Lee 2013]; CAD4 (P48523) [Anderson 2015]
Reaction and mechanism in Arabidopsis thaliana: cinnamyl alcohol + NADP+ = cinnamaldehyde + NADPH + H+ (catalytic reaction mechanism, substrate and cofactor binding structure) [Youn 2006]
Natural substrates and products in Arabidopsis thaliana: coniferol + NADP+ -> coniferyl aldehyde + NADPH [Sibout 2003]; role of the enzyme in lignin biosynthesis and structure formation [Sibout 2003]; sinapyl alcohol + NADP+ -> sinapyl aldehyde + NADPH + H+ [Sibout 2003]; cinnamyl aldehyde + NADPH <=> cinnamyl alcohol + NADP+ [Youn 2006]; coniferyl aldehyde + NADPH <=> coniferyl alcohol + NADP+ [Youn 2006]; coniferyl alcohol + NADP+ <=> coniferyl aldehyde + NADPH + H+ (coniferyl alcohol is converted into its corresponding aldehyde during lignin biosynthesis) [Sibout 2005]; the enzyme is involved in cell wall biosynthesis, phenylpropanoid pathway from phenylalanine to monolignols, overview [Sibout 2005]; coniferyl alcohol + NADP+ <=> coniferyl aldehyde + NADPH + H+ [Eudes 2006]
Substrates and products in Arabidopsis thaliana: 5-hydroxyconiferyl aldehyde + NADPH <=> 5-hydroxyconiferyl alcohol + NADP+ [Youn 2006]; caffeyl aldehyde + NADPH <=> caffeyl alcohol + NADP+ [Youn 2006]; coumaryl aldehyde + NADPH + H+ <=> coumaryl alcohol + NADP+ [Youn 2006]; substrate specificity of isozyme CAD4 [Youn 2006]; substrate specificity of isozyme CAD5 [Youn 2006]; sinapyl aldehyde + NADPH + H+ <=> sinapyl alcohol + NADP+ [Youn 2006]; coniferyl alcohol + NADP+ <=> coniferyl aldehyde + NADPH + H+ [Sibout 2005]; 4-coumaraldehyde + NADPH + H+ -> 4-coumaryl alcohol + NADP+ [Lee 2013]
Cofactors in Arabidopsis thaliana: NADPH [Sibout 2003, Sibout 2005, Eudes 2006]; NADP+ (cofactor binding site structure determination and analysis) [Youn 2006]; NADPH (cofactor binding site structure determination and analysis) [Youn 2006]; NADP+ [Sibout 2005, Eudes 2006]
Metals and ions in Arabidopsis thaliana: Zn2+ [Sibout 2003]; Zn2+ (ligand binding structure, Zn2+ is bound in a tetrahedral coordination involving Glu70) [Youn 2006]; Zn2+ (zinc-type enzyme, ligand binding structure, Zn2+ is bound in a tetrahedral coordination involving Glu70) [Youn 2006]
KM in Arabidopsis thaliana: 0.013 mM for 4-coumaraldehyde (wild-type, 30°C, pH not specified in the publication) [Lee 2013]; 0.036 mM for 4-coumaraldehyde (mutant D57A, 30°C, pH not specified in the publication) [Lee 2013]; 0.114 mM for 4-coumaraldehyde (mutant T49A, 30°C, pH not specified in the publication) [Lee 2013]; 0.117 mM for 4-coumaraldehyde (mutant H52A, 30°C, pH not specified in the publication) [Lee 2013]
kcat in Arabidopsis thaliana: 0.026 s-1 for 4-coumaraldehyde (mutant T49A, 30°C, pH not specified in the publication) [Lee 2013]; 6.8 s-1 for 4-coumaraldehyde (wild-type, 30°C, pH not specified in the publication) [Lee 2013]; 40.2 s-1 for 4-coumaraldehyde (mutant H52A, 30°C, pH not specified in the publication) [Lee 2013]; 74.2 s-1 for 4-coumaraldehyde (mutant D57A, 30°C, pH not specified in the publication) [Lee 2013]
kcat/KM in Arabidopsis thaliana: 0.23 mM-1 s-1 for 4-coumaraldehyde (mutant T49A, 30°C, pH not specified in the publication) [Lee 2013]; 345 mM-1 s-1 for 4-coumaraldehyde (mutant H52A, 30°C, pH not specified in the publication) [Lee 2013]; 523 mM-1 s-1 for 4-coumaraldehyde (wild-type, 30°C, pH not specified in the publication) [Lee 2013]; 2061 mM-1 s-1 for 4-coumaraldehyde (mutant D57A, 30°C, pH not specified in the publication) [Lee 2013]
Function in Arabidopsis thaliana: malfunction (disruption of the genes encoding both cinnamyl alcohol dehydrogenases (CADs), including CADC and CADD, in Arabidopsis thaliana results in the atypical incorporation of hydroxycinnamaldehydes into lignin. The cadc/cadd-deficient and ferulic acid hydroxylase1 (fah1) cadc/cadd-deficient plants are similar in growth to wild-type plants even though their lignin compositions are drastically altered. In contrast, disruption of CAD in the F5H-overexpressing background results in dwarfism. The dwarfed phenotype observed in these plants does not appear to be related to collapsed xylem, a hallmark of many other lignin-deficient dwarf mutants. Mutant cadc/cadd-deficient and fah1 cadc/cadd-deficient, and cadd-deficient-F5H-overexpressing plants have increased enzyme-catalyzed cell wall digestibility) [Anderson 2015]; physiological function (hydroxycinnamaldehyde content is a more important determinant of digestibility than lignin content) [Anderson 2015]
Source tissue in Arabidopsis thaliana: flower [Sibout 2003]; leaf [Sibout 2003]; enzyme expression pattern of AtCAD-C and AtCAD-D, no expression in silique [Sibout 2003]; root [Sibout 2003]; stem [Sibout 2003]; inflorescence stalk [Sibout 2005]; stem (elongating) [Eudes 2006]; meristem (expression of isoforms Cad-2, Cad-3) [Kim 2007]; root (isoforms Cad-4, Cad-5, expression in root caps. Isoforms Cad-2, Cad-3, expression in non-lignifying root tips) [Kim 2007]; stem (isoforms Cad-4, Cad-5, Cad-7, Cad-8, expression in lignifying stem tissue. No expression of isoforms Cad-2, Cad-3 in lignifying tissue) [Kim 2007]; vascular tissue (predominant expression of isoforms Cad-1, Cad-9) [Kim 2007]
Variants in Arabidopsis thaliana: construction of null-mutants of both genes AtCAD-C and AtCAD-D showing highly reduced enzyme activity, but only the latter shows slightly modificated lignin structure, construction of transgenic plants by infection with recombinant Agrobacterium tumefaciens strain C58pMP90 via flower infiltration method, expression pattern of AtCAD-C and AtCAD-D [Sibout 2003]; construction of a cad-c-cad-d-double mutant, which shows delayed vegetative growth and bolting, combined with reduced size [Sibout 2005]; construction of a cad-c-cad-d-double mutant, which shows delayed vegetative growth and bolting, combined with reduced size, as well as lignin modifications, overview [Eudes 2006]; in double mutant strain lacking the activities of isoforms cad-4 and cad-5, the material strength properties of the stem plant material are greatly diminished due to severe reductions in macromolecular lignin content. Initially the overall pattern of phenolic deposition in the mutant is very similar to wild-type. Shortly into the stage involving 8-O-4'-linkage formation, deposition is aborted. At this final stage, the double mutant retains a very limited ability to biosynthesize monolignols as evidenced by cleavage and release of ca. 4% of the monolignol-derived moieties relative to the lignin of the wild-type line. In addition, while small amounts of cleavable p-hydroxycinnamaldehyde-derived moieties are released, the overall frequency of monomer cleavable 8-O-4'-inter-unit linkages closely approximates that of wild-type for the equivalent level of lignin deposition [Jourdes 2007]; D57A (about 4fold increase in catalytic efficiency) [Lee 2013]; H52A (about 40% decrease in catalytic efficiency) [Lee 2013]; T49A (less than 0.5% of wild-type activity. Thermodynamic data indicate a negative enthalpic change, as well as a significant decrease in binding affinity with NADPH. Residue Thr49 is essential for overall catalytic conversion) [Lee 2013]; construction of disruption mutants of genes CADC and CADD of Arabidopsis thaliana resulting in the atypical incorporation of hydroxycinnamaldehydes into lignin. The cadc/cadd-deficient and ferulic acid hydroxylase1 (fah1) cadc/cadd-deficient plants are similar in growth to wild-type plants even though their lignin compositions are drastically altered. In contrast, disruption of CAD in the F5H-overexpressing background results in dwarfism. The dwarfed phenotype observed in these plants does not appear to be related to collapsed xylem, a hallmark of many other lignin-deficient dwarf mutants. Mutant cadc/cadd-deficient and fah1 cadc/cadd-deficient, and cadd-deficient-F5H-overexpressing plants have increased enzyme-catalyzed cell wall digestibility. Phenotypes, overview [Anderson 2015]
Subunits in Arabidopsis thaliana: x * 42000, AtCAD-C, SDS-PAGE, x * 44000, AtCAD-D, SDS-PAGE [Sibout 2003]; dimer (crystal structure) [Youn 2006]; structure analysis of isozyme CAD4 by dynamic light scattering [Youn 2006]; structure analysis of isozyme CAD5 by dynamic light scattering [Youn 2006]; enzyme interacts with glycine-rich protein AtGRP9 that is expressed in vascular tissue of the root and localized to cell wall and cytoplasm [Chen 2007]
Molecular weight in Arabidopsis thaliana: 42000 Da (x * 42000, AtCAD-C, SDS-PAGE, x * 44000, AtCAD-D, SDS-PAGE) [Sibout 2003]; 44000 Da (x * 42000, AtCAD-C, SDS-PAGE, x * 44000, AtCAD-D, SDS-PAGE) [Sibout 2003]
pH optimum in Arabidopsis thaliana: 8.8 (assay at) [Sibout 2003, Eudes 2006]
Temperature optimum in Arabidopsis thaliana: 25 °C (assay at) [Sibout 2003, Eudes 2006]
Crystal structure in Arabidopsis thaliana: purified recombinant isozyme CAD5, 4-10 mg/ml apo-protein in 20 mM Tris-HCl, pH 8.0, 1 mM EDTA, and 1 mM DTT, hanging drop vapour diffusion method, at 4°C or at 20°C, 2fold dilution with reservoir solution containing 20% w/v PEG 3350, and 0.2 M trilithium citrate tetrahydrate, pH 8.1 3 days, X-ray diffraction structure determination an analysis at 2.0-2.6 A resolution [Youn 2006]
Cloning in Arabidopsis thaliana: 9 AtCAD genes, 2 paralogs AtCAD-C and AtCAD-D, DNA and amino acid sequence determination and analysis, tissue expression pattern study of wild-type and mutant plants [Sibout 2003]; isozyme CAD4, expression in Escherichia coli [Youn 2006]; isozyme CAD5, expression in Escherichia coli [Youn 2006]; gene CAD, DNA and amino acid sequence determination of several CAD isozyme genes, expression analysis in wild-type and cad-c-cad-d-double mutant cells, overview [Sibout 2005]; gene CAD1, DNA and amino acid sequence determination and analysis, phylogenetic tree of the CAD protein family, quantitative expression analysis, expression in Escherichia coli, complementation of the cad-c-cad-d-double mutant with different CAD genes has different effects on lignin monomer synthesis, overview [Eudes 2006]
Purification in Arabidopsis thaliana: recombinant isozyme CAD4 from Escherichia coli [Youn 2006]; recombinant isozyme CAD5 from Escherichia coli [Youn 2006]
Application in Arabidopsis thaliana: biofuel production (downregulation of (hydroxy)cinnamyl alcohol dehydrogenase (CAD) genes is another promising strategy to increase cell wall digestibility for biofuel production) [Anderson 2015]
Names used in Arabidopsis thaliana: CAD [Sibout 2003, Youn 2006, Sibout 2005, Eudes 2006]; cinnamyl alcohol dehydrogenase [Sibout 2003, Youn 2006, Sibout 2005, Eudes 2006]; the enzyme belongs to the CAD protein family [Eudes 2006]; CAD5 [Lee 2013]; AtCAD4 (UniProt) [Anderson 2015]; cinnamyl alcohol dehydrogenase 4 (UniProt) [Anderson 2015]; cinnamyl alcohol dehydrogenase C (UniProt) [Anderson 2015]

Protein in Triticum aestivum: studied in [Moerschbacher 1986, Prats 2007]; cv Brigadier [Mitchell 1999]; LOC100682433 (D7PGW0) (isoform TaCAD1 belonging to the bona fide CAD group involved in lignin synthesis) [Ma 2010]; LOC123147928 (A0A1D6BJ11) (LOC123147928 (A0A1D6BJ11): sharp eyespot-resistant and -susceptive lines/cultivars) [Rong 2016]
Reaction and mechanism in Triticum aestivum: cinnamyl alcohol + NADP+ = cinnamaldehyde + NADPH + H+ (random mechanism) [Ma 2010]
Natural substrates and products in Triticum aestivum: coniferyl alcohol + NADP+ <=> coniferyl aldehyde + NADPH + H+ [Rong 2016]; sinapyl alcohol + NADP+ <=> sinapyl aldehyde + NADPH + H+ [Rong 2016]
Substrates and products in Triticum aestivum: coniferyl alcohol + NADP+ -> coniferyl aldehyde + NADPH + H+ [Mitchell 1999]; p-coumaryl alcohol + NADP+ -> p-coumaraldehyde + NADPH [Mitchell 1999]; sinapyl alcohol + NADP+ -> sinapaldehyde + NADPH (only CAD-C isoform) [Mitchell 1999]; 5-hydroxyconiferyl aldehyde + NADPH + H+ <=> 5-hydroxyconiferyl alcohol + NADP+ [Ma 2010]; caffeoyl aldehyde + NADPH + H+ <=> caffeoyl alcohol + NADP+ [Ma 2010]; coniferyl aldehyde + NADPH + H+ <=> coniferyl alcohol + NADP+ (best substrate) [Ma 2010]; p-coumaryl aldehyde + NADPH + H+ <=> p-coumaryl alcohol + NADP+ [Ma 2010]; sinapyl aldehyde + NADPH + H+ <=> sinapyl alcohol + NADP+ [Ma 2010, Rong 2016]; coniferaldehyde + NADPH + H+ -> coniferyl alcohol + NADP+ [Rong 2016]; coniferyl aldehyde + NADPH + H+ <=> coniferyl alcohol + NADP+ [Rong 2016]; sinapylaldehyde + NADPH + H+ -> sinapyl alcohol + NADP+ [Rong 2016]
Cofactors in Triticum aestivum: the motif GLGGLG participates in binding the diophosphate group of NADP+ [Rong 2016]; NADP+ [Rong 2016]; NADPH [Rong 2016]
Metals and ions in Triticum aestivum: Zn2+ (require, the TaCAD12 protein contains one alcohol dehydrogenase domain (42-157 aa) with two Zn binding sites (41-63 and 76-90 aa) and one Zn-binding dehydrogenase domain (199-323 aa)) [Rong 2016]
Inhibitors (-) in Triticum aestivum: [[(2-hydroxyphenyl) amino]sulphinyl] acetic acid, 1.1 dimethyl ester (inhibition of cinnamyl alcohol dehydrogenase activity. Treatment of leaves has no efffect in on resistance against Puccinia hordei infection) [Prats 2007]
KM in Triticum aestivum: 0.034 mM for p-coumaryl alcohol (isoform CAD-C) [Mitchell 1999]; 0.046 mM for p-coumaryl alcohol (purified isoform CAD-C) [Mitchell 1999]; 0.051 mM for coniferyl alcohol (purified isoform CAD-C) [Mitchell 1999]; 0.054 mM for sinapyl alcohol (purified isoform CAD-C) [Mitchell 1999]; 0.062 mM for sinapyl alcohol (isoform CAD-C) [Mitchell 1999]; 0.067 mM for sinapyl alcohol (isoform CAD-B) [Mitchell 1999]; 0.15 mM for p-coumaryl alcohol (isoform CAD-B) [Mitchell 1999]; 0.283 mM for p-coumaryl alcohol (isoform CAD-A) [Mitchell 1999]; 0.414 mM for coniferyl alcohol (isoform CAD-B) [Mitchell 1999]; 0.677 mM for coniferyl alcohol (isoform CAD-A) [Mitchell 1999]; 0.0219 mM for coniferyl aldehyde (pH not specified in the publication, temperature not specified in the publication) [Ma 2010]; 0.0244 mM for 5-hydroxyconiferyl aldehyde (pH not specified in the publication, temperature not specified in the publication) [Ma 2010]; 0.0272 mM for p-coumaryl aldehyde (pH not specified in the publication, temperature not specified in the publication) [Ma 2010]; 0.0406 mM for sinapyl aldehyde (pH not specified in the publication, temperature not specified in the publication) [Ma 2010]; 0.0891 mM for caffeoyl aldehyde (pH not specified in the publication, temperature not specified in the publication) [Ma 2010]; 0.0289 mM for coniferyl aldehyde (recombinant GST-tagged enzyme, pH and temperature not specified in the publication) [Rong 2016]; 0.0342 mM for sinapyl aldehyde (recombinant GST-tagged enzyme, pH and temperature not specified in the publication) [Rong 2016]
kcat/KM in Triticum aestivum: 0.082 mM-1 s-1 for caffeoyl aldehyde (pH not specified in the publication, temperature not specified in the publication) [Ma 2010]; 0.169 mM-1 s-1 for 5-hydroxyconiferyl aldehyde (pH not specified in the publication, temperature not specified in the publication) [Ma 2010]; 0.25 mM-1 s-1 for p-coumaryl aldehyde (pH not specified in the publication, temperature not specified in the publication) [Ma 2010]; 0.286 mM-1 s-1 for sinapyl aldehyde (pH not specified in the publication, temperature not specified in the publication) [Ma 2010]; 0.896 mM-1 s-1 for coniferyl aldehyde (pH not specified in the publication, temperature not specified in the publication) [Ma 2010]
Specific activity in Triticum aestivum: 0.006 µmol/min/mg (elicitor-treated wheat leaves) [Mitchell 1999]; relative enzyme activity in different sharp eyespot-resistant and -susceptive lines/cultivars [Rong 2016]
Function in Triticum aestivum: physiological function (CAD1 is the predominant CAD in wheat stem for lignin biosynthesis and is critical for lodging resistance) [Ma 2010]; evolution (TaCAD12 belongs to IV group in CAD family, phylogenetic analysis) [Rong 2016]; malfunction (knock-down of TaCAD12 transcript significantly represses resistance of the gene-silenced wheat plants to sharp eyespot caused by Rhizoctonia cerealis, whereas TaCAD12 overexpression markedly enhances resistance of the transgenic wheat lines to sharp eyespot. Certain defense genes (Defensin, PR10, PR17c, and Chitinase1) and monolignol biosynthesis-related genes (TaCAD1, TaCCR, and TaCOMT1) are upregulated in the TaCAD12-overexpressing wheat plants but downregulated in TaCAD12-silencing plants) [Rong 2016]; physiological function (enzyme overexpression markedly enhances resistance of the transgenic wheat lines to sharp eyespot caused by the necrotrophic fungus Rhizoctonia cerealis) [Rong 2016]; physiological function (enzyme CAD plays a role in defense responses to necrotrophic or soil-borne pathogens in wheat) [Rong 2016]
Expression in Triticum aestivum: mRNA is highly expressed in stems at the elongation and heading stages. At the milky stage of wheat, CAD1 mRNA abundance, protein level and enzyme activity in stem tissues are higher in lodging-resistant cultivar H4546 than in lodging-sensitive cultivar C6001 [Ma 2010]; up-regulated (the transcriptional levels of the enzyme in sharp eyespot-resistant wheat lines are significantly higher compared with those in susceptible wheat lines) [Rong 2016]; up-regulated (the enzyme is induced by infection with Rhizoctonia cerealis, a necrotrophic fungus that causes the sharp eyespot disease in wheat. Transcriptional levels of TaCAD12 in sharp eyespot-resistant wheat lines are significantly higher compared with those in susceptible wheat lines) [Rong 2016]
Localisation in Triticum aestivum: cell wall [Rong 2016]
Source tissue in Triticum aestivum: leaf [Mitchell 1999, Rong 2016]; leaf (low expression) [Ma 2010]; no expression in root detectable [Ma 2010]; stem (high expression) [Ma 2010]; transcriptional levels of TaCAD12 in sharp eyespot-resistant wheat lines are significantly higher compared with those in susceptible wheat lines [Rong 2016]; stem (transcriptional patterns of TaCAD12 in wheat stems after Rhizoctonia cerealis inoculation analyzed by quantitative RT-PCR, overview) [Rong 2016]
Subunits in Triticum aestivum: x * 38624, calculated. x * 42500, SDS-PAGE of His-tagged protein [Ma 2010]; x * 39430, sequence calculation [Rong 2016]; the TaCAD12 protein contains one alcohol dehydrogenase domain (42-157 aa) with two Zn binding sites (41-63 and 76-90 aa) and one Zn-binding dehydrogenase domain (199-323 aa) with one highly conserved motif (196GLGGLG201) in CAD. The motif GLGGLG participates in binding the diophosphate group of NADP+ [Rong 2016]
Molecular weight in Triticum aestivum: 45000 Da (SDS-PAGE) [Mitchell 1999]; 38624 Da (x * 38624, calculated. x * 42500, SDS-PAGE of His-tagged protein) [Ma 2010]; 42500 Da (x * 38624, calculated. x * 42500, SDS-PAGE of His-tagged protein) [Ma 2010]; 39430 Da [Rong 2016]
pH optimum in Triticum aestivum: 7 [Ma 2010]
pH range in Triticum aestivum: 8 (more than 70% of the maximum activity) [Ma 2010]
Temperature optimum in Triticum aestivum: 16 °C [Ma 2010]
Temperature range in Triticum aestivum: 50 °C (about 85% loss of initial activity) [Ma 2010]; 60 °C (complete loss of activity) [Ma 2010]
pI in Triticum aestivum: 5.9 (calculated) [Ma 2010]; 7.39 (sequence calculation) [Rong 2016]
pH stability in Triticum aestivum: 9 (almost complete loss of activity) [Ma 2010]
Thermal stability in Triticum aestivum: 60 °C (complete loss of activity) [Ma 2010]
Cloning in Triticum aestivum: expression in Escherichia coli [Ma 2010]; expressed in Escherichia coli BL21 cells [Rong 2016]; gene TaCAD12, cloned from cv. CI12633, DNA and amino acid sequence determination and analysis, phylogenetic analysis and tree, recombinant expression of GST-tagged enzyme, overexpression of the enyzem and of GFP-tagged enzyme in Triticum aestivum cv. CI12633 [Rong 2016]
Application in Triticum aestivum: agriculture (treament of leaves with cinnamyl alcohol dehydrogenase inhibitor [[(2-hydroxyphenyl) amino]sulphinyl] acetic acid, 1.1 dimethyl ester has no effect on resistance against Puccinia hordei infection) [Prats 2007]
Names used in Triticum aestivum: CAD1 [Ma 2010]; CAD [Rong 2016]; CAD12 [Rong 2016]; cinnamyl alcohol dehydrogenase [Rong 2016]; TaCAD12 [Rong 2016]
Organism in Triticum aestivum: induced with elicitor from Puccinia graminis f. sp. tritici germ tube walls [Moerschbacher 1986]

References:
[Moerschbacher 1986] Moerschbacher, B.; Heck, B.; Kogel, K.H.; Obst, O.; Reisener, H.J. An elicitor of the hypersensitive lignification response in wheat leaves isolated from the rust fungus Puccinia graminis f. sp. tritici H. Induction of enzymes correlated with the biosynthesis of lignin (1986), Z. Naturforsch. C, 41, 839-844.
[Mitchell 1999] Mitchell, H.J.; Hall, S.A.; Stratford, R.; Hall, J.L.; Barber, M.S. Differential induction of cinnamyl alcohol dehydrogenase during defensive lignification in wheat (Triticum aestivum). Characterization of the major inducible form (1999), Planta, 208, 31-37.
[Sibout 2003] Sibout, R.; Eudes, A.; Pollet, B.; Goujon, T.; Mila, I.; Granier, F.; Seguin, A.; Lapierre, C.; Jouanin, L. Expression pattern of two paralogs encoding cinnamyl alcohol dehydrogenases in Arabidopsis. Isolation and characterization of the corresponding mutants (2003), Plant Physiol., 132, 848-860.
[Youn 2006] Youn, B.; Camacho, R.; Moinuddin, S.G.; Lee, C.; Davin, L.B.; Lewis, N.G.; Kang, C. Crystal structures and catalytic mechanism of the Arabidopsis cinnamyl alcohol dehydrogenases AtCAD5 and AtCAD4 (2006), Org. Biomol. Chem., 4, 1687-1697.
[Sibout 2005] Sibout, R.; Eudes, A.; Mouille, G.; Pollet, B.; Lapierre, C.; Jouanin, L.; Seguin, A. Cinnamyl alcohol dehydrogenase-C and -D are the primary genes involved in lignin biosynthesis in the floral stem of Arabidopsis (2005), Plant Cell, 17, 2059-2076.
[Eudes 2006] Eudes, A.; Pollet, B.; Sibout, R.; Do, C.T.; Seguin, A.; Lapierre, C.; Jouanin, L. Evidence for a role of AtCAD 1 in lignification of elongating stems of Arabidopsis thaliana (2006), Planta, 225, 23-39.
[Chen 2007] Chen, A.P.; Zhong, N.Q.; Qu, Z.L.; Wang, F.; Liu, N.; Xia, G.X. Root and vascular tissue-specific expression of glycine-rich protein AtGRP9 and its interaction with AtCAD5, a cinnamyl alcohol dehydrogenase, in Arabidopsis thaliana (2007), J. Plant Res., 120, 337-343.
[Jourdes 2007] Jourdes, M.; Cardenas, C.L.; Laskar, D.D.; Moinuddin, S.G.; Davin, L.B.; Lewis, N.G. Plant cell walls are enfeebled when attempting to preserve native lignin configuration with poly-p-hydroxycinnamaldehydes: evolutionary implications (2007), Phytochemistry, 68, 1932-1956.
[Kim 2007] Kim, S.J.; Kim, K.W.; Cho, M.H.; Franceschi, V.R.; Davin, L.B.; Lewis, N.G. Expression of cinnamyl alcohol dehydrogenases and their putative homologues during Arabidopsis thaliana growth and development: lessons for database annotations? (2007), Phytochemistry, 68, 1957-1974.
[Prats 2007] Prats, E.; Martinez, F.; Rojas-Molina, M.M.; Rubiales, D. Differential effects of phenylalanine ammonia lyase, cinnamyl alcohol dehydrogenase, and energetic metabolism inhibition on resistance of appropriate host and nonhost cereal-rust interactions (2007), Phytopathology, 97, 1578-1583.
[Ma 2010] Ma, Q.H. Functional analysis of a cinnamyl alcohol dehydrogenase involved in lignin biosynthesis in wheat (2010), J. Exp. Bot., 61, 2735-2744.
[Lee 2013] Lee, C.; Bedgar, D.L.; Davin, L.B.; Lewis, N.G. Assessment of a putative proton relay in Arabidopsis cinnamyl alcohol dehydrogenase catalysis (2013), Org. Biomol. Chem., 11, 1127-1134.
[Rong 2016] Rong, W.; Luo, M.; Shan, T.; Wei, X.; Du, L.; Xu, H.; Zhang, Z. A wheat cinnamyl alcohol dehydrogenase TaCAD12 contributes to host resistance to the sharp eyespot disease (2016), Front. Plant Sci., 7, 1723.
[Anderson 2015] Anderson, N.A.; Tobimatsu, Y.; Ciesielski, P.N.; Ximenes, E.; Ralph, J.; Donohoe, B.S.; Ladisch, M.; Chapple, C. Manipulation of guaiacyl and syringyl monomer biosynthesis in an Arabidopsis cinnamyl alcohol dehydrogenase mutant results in atypical lignin biosynthesis and modified cell wall structure (2015), Plant Cell, 27, 2195-2209.
[Chao 2014] Chao, N.; Liu, S.X.; Liu, B.M.; Li, N.; Jiang, X.N.; Gai, Y. Molecular cloning and functional analysis of nine cinnamyl alcohol dehydrogenase family members in c (2014), Planta, 240, 1097-1112.